MNXR174472: prohormone converting enzyme

Reaction: a prohormone + H2O = Hormones
Not balanced or not checked.
Compounds:
- a prohormone (MNXM21219; metacycM:prohormone)
- H2O (WATER; mnx:WATER), H2O, charge 0, SMILES [H]O[H]
- Hormones (MNXM527185; seedM:cpd27260)
EC numbers: 3.4.23.17 (pro-opiomelanocortin converting enzyme)

The same reaction in each source database:
- ModelSEED rxn18133 (prohormone converting enzyme; 3.4.23.17-RXN.c; PCE; pro-opiomelanocortin converting enzyme; pro-opiomelanocortin-converting enzyme; proopiomelanocortin proteinase): H2O + prohormone = Hormones
